MNXR205212: reaction in the MetaNetX namespace

Reaction: UDP (MNXM1102128) + Type II B Antigen (MNXM1563858) = UDP-alpha-D-galactose (MNXM1104754) + Type IIH glycolipid ((Gal)2 (Glc)1 (GlcNAc)1 (LFuc)1 (Cer)1) (MNXM1563782)
Not balanced or not checked.
Compounds:
- UDP (MNXM1102128; chebi:58223), C9H11N2O12P2, charge -3, SMILES O=C1C=CN([C@@H]2O[C@H](COP(=O)([O-])OP(=O)([O-])[O-])[C@@H](O)[C@H]2O)C(=O)N1
- Type II B Antigen (MNXM1563858; vmhM:M03094), C59H102N3O32*, charge 0, SMILES [*]C(=O)N[C@@H](CO[C@@H]1O[C@H](CO)[C@@H](O[C@@H]2O[C@H](CO)[C@H](O)[C@H](O[C@@H]3O[C@H](CO)[C@@H](O)[C@H](O[C@@H]4O[C@H](CO)[C@H](O)[C@H](O[C@H]5O[C@H](CO)[C@H](O)[C@H](O)[C@H]5NC(C)=O)[C@H]4O[C@@H]4O[C@@H](C)[C@@H](O)[C@@H](O)[C@@H]4O)[C@H]3NC(C)=O)[C@H]2O)[C@H](O)[C@H]1O)[C@H](O)/C=C/CCCCCCCCCCCCC
- UDP-alpha-D-galactose (MNXM1104754; chebi:66914), C15H22N2O17P2, charge -2, SMILES O=C1C=CN([C@@H]2O[C@H](COP(=O)([O-])OP(=O)([O-])O[C@H]3O[C@H](CO)[C@H](O)[C@H](O)[C@H]3O)[C@@H](O)[C@H]2O)C(=O)N1
- Type IIH glycolipid ((Gal)2 (Glc)1 (GlcNAc)1 (LFuc)1 (Cer)1) (MNXM1563782; vmhM:M02196), C51H89N2O27*, charge 0, SMILES [*]C(=O)N[C@@H](CO[C@@H]1O[C@H](CO)[C@@H](O[C@@H]2O[C@H](CO)[C@H](O)[C@H](O[C@@H]3O[C@H](CO)[C@@H](O)[C@H](O[C@@H]4O[C@H](CO)[C@H](O)[C@H](O)[C@H]4O[C@@H]4O[C@@H](C)[C@@H](O)[C@@H](O)[C@@H]4O)[C@H]3NC(C)=O)[C@H]2O)[C@H](O)[C@H]1O)[C@H](O)/C=C/CCCCCCCCCCCCC

The same reaction in each source database:
- VMH HMR_0881: UDP-D-galactose(2-) + Type IIH glycolipid ((Gal)2 (Glc)1 (GlcNAc)1 (LFuc)1 (Cer)1) => UDP + Type II B Antigen
